An enzyme

[Reaction]
  benzyl (2R,3S)-2-methyl-3-hydroxybutanoate + NADP+ = benzyl 2-methyl-3-oxobutanoate + NADPH + H+

[Reactions in KEGG]
  Benzyl (2R,3S)-2-methyl-3-hydroxybutanoate + NADP+ <=> Benzyl 2-methyl-3-oxobutanoate + NADPH + H+ (R04370)

[Substrates]
  benzyl (2R,3S)-2-methyl-3-hydroxybutanoate; NADP+

[Products]
  benzyl 2-methyl-3-oxobutanoate; NADPH; H+

The enzyme described above: benzyl-2-methyl-hydroxybutyrate dehydrogenase
EC 1.1.1.217
Class: Oxidoreductases > Acting on the CH-OH group of donors > With NAD+ or NADP+ as acceptor
Systematic name: benzyl-(2R,3S)-2-methyl-3-hydroxybutanoate:NADP+ 3-oxidoreductase
Also called: benzyl 2-methyl-3-hydroxybutyrate dehydrogenase

[Comment]
  Also acts on benzyl (2S,3S)-2-methyl-3-hydroxybutanoate; otherwise highly specific.

[History]
  EC 1.1.1.217 created 1989

[References]
  Furuichi et al. Purification and properties of an asymmetric reduction enzyme of 2-methyl-3-oxobutyrate in baker's yeast. Agric Biol Chem 49:2563-2570 (1985)
